FrsC, Dehydrogenase (MITE MITE0000181; uniprot UPI0009E4F1A2, genpept QPI18725.1)

Organism: Chromobacterium vaccinii MWU205
Cluster: FR900359 (MIBiG BGC0002125)

Reaction 1: reduction. Reduction of phenylpyruvate to L-phenyllactate
  O=C(O)C(=O)Cc1ccccc1 => O=C(O)[C@@H](O)Cc1ccccc1 (Reduction of phenylpyruvate to L-phenyllactate)
  reaction SMARTS: [#6:1]1:[#6:5]:[#6:6]:[#6:4]:[#6:2]:[#6:3]:1-[#6:7]-[#6:8](=[#8])-[#6:9](=[#8:11])-[#8:10]>>[#6:1]1:[#6:5]:[#6:6]:[#6:4]:[#6:2]:[#6:3]:1-[#6:7]-[#6@:8](/[#8])-[#6:9](=[#8:11])-[#8:10]
  evidence: In vitro assay; doi:10.1002/cbic.202100569

References: doi:10.1002/cbic.202100569